Progressive trimming of alpha-1,2-linked mannose residues from Man9/8/7GlcNAc2 to produce Man5GlcNAc2

Organism: Homo sapiens
Source: Reactome R-HSA-964827; GO: Golgi apparatus N-glycan mannose trimming (GO:1904381)

In the cis-Golgi, Man7, Man8 or Man9 N-glycans are progressively trimmed to Man5 N-glycans. The reaction can be catalyzed by one of three known mannosidases, expressed in different tissues and with slightly different affinity. These enzymes trim the mannoses in a different order (Tremblay and Herscovics, 2000), but produce the same output with 5 mannoses.
A small confusion on the nomenclature of these genes coding for these enzymes is present in the literature: the standard HGNC symbols are MAN1A1, MAN1A2, MAN1C1, but MAN1A2 is also referred to as MAN1B in certain publications, while MAN1B1 is the enzyme acting in the ERQC compartment on unfolded glycoproteins. Moreover, the names do not correspond to a preference of these enzymes for which of the three mannose branches these trim first.
References, PMID: 10915796

Parent pathway: N-glycan trimming and elongation in the cis-Golgi

Steps (the source gives no order):

1. Progressive trimming of alpha-1,2-linked mannose residues from Man7GlcNAc2 to produce Man5GlcNAc2
Equation: (GlcNAc)2 (Man)7bc → (GlcNAc)2 (Man)5 (Asn)1 + 2 Man
Compartment: Golgi lumen
Enzyme or catalyst: MAN1A1/A2/C1 [Golgi membrane], mannosyl-oligosaccharide 1,2-alpha-mannosidase activity (EC 3.2.1.113)
In the cis-Golgi, Man7, Man8 or Man9 N-glycans are progressively trimmed to Man5 N-glycans. The reaction can be catalyzed by one of three known mannosidases, expressed in different tissues and with slightly different affinity. These enzymes trim the mannoses in a different order (Tremblay and Herscovics, 2000), but produce the same output with 5 mannoses.
A small confusion on the nomenclature of these genes coding for these enzymes is present in the literature: the standard HGNC symbols are MAN1A1, MAN1A2, MAN1C1, but MAN1A2 is also referred to as MAN1B in certain publications, while MAN1B1 is the enzyme acting in the ERQC compartment on unfolded glycoproteins. Moreover, the names do not correspond to a preference of these enzymes for which of the three mannose branches these trim first.
Where:
  (GlcNAc)2 (Man)7bc = N(4)-{alpha-D-Man-(1->2)-alpha-D-Man-(1->3)-[alpha-D-Man-(1->3)-[alpha-D-Man-(1->2)-alpha-D-Man-(1->6)]-alpha-D-Man-(1->6)]-beta-D-Man-(1->4)-beta-D-GlcNAc-(1->4)-beta-D-GlcNAc}-Asn residue
  (GlcNAc)2 (Man)5 (Asn)1 = N-{alpha-Man-(1->3)-[alpha-Man-(1->3)-[alpha-Man-(1->6)]-alpha-Man-(1->6)]-beta-Man-(1->4)-beta-GlcNAc-(1->4)-beta-GlcNac}-L-Asn residue
  Man = D-mannopyranose
  MAN1A1/A2/C1 = any of MAN1A1, MAN1A2, MAN1C1
References, PMID: 10915796
Leads on, in another pathway, to: Addition of GlcNAc to the glycan on the A arm (in N-glycan trimming and elongation in the cis-Golgi)

2. Progressive trimming of alpha-1,2-linked mannose residues from Man9GlcNAc2 to produce Man5GlcNAc2
Equation: (GlcNAc)2 (Man)9 → (GlcNAc)2 (Man)5 (Asn)1 + 4 Man
Compartment: Golgi lumen
Enzyme or catalyst: MAN1A1/A2/C1 [Golgi membrane], mannosyl-oligosaccharide 1,2-alpha-mannosidase activity (EC 3.2.1.113)
In the cis-Golgi, Man7, Man8 or Man9 N-glycans are progressively trimmed to Man5 N-glycans. The reaction can be catalyzed by one of three known mannosidases, expressed in different tissues and with slightly different affinity. These enzymes trim the mannoses in a different order (Tremblay and Herscovics, 2000), but produce the same output with 5 mannoses.
A small confusion on the nomenclature of these genes coding for these enzymes is present in the literature: the standard HGNC symbols are MAN1A1, MAN1A2, MAN1C1, but MAN1A2 is also referred to as MAN1B in certain publications, while MAN1B1 is the enzyme acting in the ERQC compartment on unfolded glycoproteins. Moreover, the names do not correspond to a preference of these enzymes for which of the three mannose branches these trim first.
Where:
  (GlcNAc)2 (Man)9 = N-{alpha-Man-(1->3)-[alpha-Man-(1->2)-alpha-Man-(1->6)]-alpha-Man-(1->6)-[alpha-Man-(1->6)-[alpha-Man-(1->2)-alpha-Man-(1->2)]-alpha-Man-(1->3)]-beta-Man-(1->4)-beta-GlcnAc-(1->4)-beta-GlcNAc}-L-Asn residue
References, PMID: 10915796
Leads on, in another pathway, to: Addition of GlcNAc to the glycan on the A arm (in N-glycan trimming and elongation in the cis-Golgi)

3. Progressive trimming of alpha-1,2-linked mannose residues from Man8GlcNAc2 to produce Man5GlcNAc2
Equation: (GlcNAc)2 (Man)8 glycans → (GlcNAc)2 (Man)5 (Asn)1 + 3 Man
Compartment: Golgi lumen
Enzyme or catalyst: MAN1A1/A2/C1 [Golgi membrane], mannosyl-oligosaccharide 1,2-alpha-mannosidase activity (EC 3.2.1.113)
In the cis-Golgi, Man7, Man8 or Man9 N-glycans are progressively trimmed to Man5 N-glycans. The reaction can be catalyzed by one of three known mannosidases, expressed in different tissues and with slightly different affinity. These enzymes trim the mannoses in a different order (Tremblay and Herscovics, 2000), but produce the same output with 5 mannoses.
A small confusion on the nomenclature of these genes coding for these enzymes is present in the literature: the standard HGNC symbols are MAN1A1, MAN1A2, MAN1C1, but MAN1A2 is also referred to as MAN1B in certain publications, while MAN1B1 is the enzyme acting in the ERQC compartment on unfolded glycoproteins. Moreover, the names do not correspond to a preference of these enzymes for which of the three mannose branches these trim first.
Where:
  (GlcNAc)2 (Man)8 glycans = any of (GlcNAc)2 (Man)8b, (GlcNAc)2 (Man)8a, (GlcNAc)2 (Man)8c
  (GlcNAc)2 (Man)8b = N(4)-{alpha-D-Manp-(1->2)-alpha-D-Manp-(1->2)-alpha-D-Manp-(1->3)-[alpha-D-Manp-(1->3)-[alpha-D-Manp-(1->2)-alpha-D-Manp-(1->6)]-alpha-D-Manp-(1->6)]-beta-D-Manp-(1->4)-beta-D-GlcpNAc-(1->4)-beta-D-GlcpNAc}-Asn residue
  (GlcNAc)2 (Man)8a = N(4)-{alpha-D-Man-(1->2)-alpha-D-Man-(1->3)-[alpha-D-Man-(1->2)-alpha-D-Man-(1->3)-[alpha-D-Man-(1->2)-alpha-D-Man-(1->6)]-alpha-D-Man-(1->6)]-beta-D-Man-(1->4)-beta-D-GlcNAc-(1->4)-beta-D-GlcNAc}-Asn residue
  (GlcNAc)2 (Man)8c = N(4)-{alpha-D-Man-(1->2)-alpha-D-Man-(1->2)-alpha-D-Man-(1->3)-[alpha-D-Man-(1->6)-[alpha-D-Man-(1->2)-alpha-D-Man-(1->3)]-alpha-D-Man-(1->6)]-beta-D-Man-(1->4)-beta-D-GlcNAc-(1->4)-beta-D-GlcNAc}-Asn residue
References, PMID: 10915796
Leads on, in another pathway, to: Addition of GlcNAc to the glycan on the A arm (in N-glycan trimming and elongation in the cis-Golgi)

Members (3): MAN1A1, MAN1A2, MAN1C1